Reaction: Digalactosyldiacylglycerol (1-(9Z)-octadecenoyl,2-hexadecanoyl, 18:1(9Z)/16:0) + an oxidized ferredoxin [iron-sulfur] cluster + O2 + 4 NADPH = Digalactosyldiacylglycerol (1-(9Z,12Z)-octadecadienoyl,2-hexadecanoyl, 18:2(9Z,12Z)/16:0) + a reduced ferredoxin [iron-sulfur] cluster + 4 NADP(+) + 2 H2O
Not balanced or not checked.

The same reaction in each source database:
- BiGG: Digalactosyldiacylglycerol (1-(9Z,12Z)-octadecadienoyl,2-hexadecanoyl, 18:2(9Z,12Z)/16:0) + Reduced ferredoxin + 2 H2O H2O + 4 Nicotinamide adenine dinucleotide phosphate = Digalactosyldiacylglycerol (1-(9Z)-octadecenoyl,2-hexadecanoyl, 18:1(9Z)/16:0) + Oxidized ferredoxin + 4 Nicotinamide adenine dinucleotide phosphate - reduced + O2 O2
- ModelSEED: 4 NADPH + O2 + Oxidizedferredoxin + Digalactosyldiacylglycerol (1-(9Z)-octadecenoyl,2-hexadecanoyl, 18:1(9Z)/16:0) = 2 H2O + 4 NADP + Reducedferredoxin + Digalactosyldiacylglycerol (1-(9Z,12Z)-octadecadienoyl,2-hexadecanoyl, 18:2(9Z,12Z)/16:0)

Names: Omega-6 desaturase (18:2(9Z,12Z)/16:0) (DGDG); omega-6 desaturase (18:2(9Z,12Z)/16:0) (DGDG); R_DGDGW6DS1829Z12Z160

Source identifiers: BiGG DGDGW6DS1829Z12Z160, ModelSEED rxn34925
MetaNetX MNXR97307
